Target: CEBPB
Organism: Homo sapiens
Identifier: P17676
Protein name: CCAAT/enhancer-binding protein beta

Regulation collected from pathway and interaction resources:
GSK3B (Glycogen synthase kinase-3 beta) activates (majority of sources) or inhibits CEBPB [KEGG, NetworKIN, PhosphoSite, REACH, RLIMS-P, SIGNOR, Sparser, iPTMnet, phosphoELM; PMID 15985551, 15985552, 17570479, 22080951, 16055922, 17601773, 19940121, 22355693, 22369944, 23046544, 24529445, 33329753]
MAPK1 (Mitogen-activated protein kinase 1) activates (majority of sources) or inhibits CEBPB [HPRD, HPRD-phos, KEGG, NCI-PID, NetworKIN, PhosphoPoint, PhosphoSite, REACH, SIGNOR, SPIKE, Sparser, Wang, iPTMnet, phosphoELM; PMID 19413330, 8384717, 12213825, 15367685, 16009338, 17570479, 10995751, 12048245, 15878863, 19723873, 21980398, 19443782]
MAPK3 (Mitogen-activated protein kinase 3) activates CEBPB [BEL-Large-Corpus, HPRD, NCI-PID, PhosphoNetworks, PhosphoPoint, PhosphoSite, SIGNOR, SPIKE, Wang, iPTMnet, phosphoELM; PMID 15878863, 12213825, 15367685, 16009338, 8384717, 10995751, 12048245, 15212693, 19327116, 19443782]
HIPK2 (Homeodomain-interacting protein kinase 2) acts on CEBPB [PhosphoSite, iPTMnet; PMID 12213825, 16009338, 16714289, 17540774, 18052938, 18647749, 19723873, 21980398, 23782693]
CDK2 (Cyclin-dependent kinase 2) activates CEBPB [NetworKIN, REACH, RLIMS-P, SIGNOR, Sparser, iPTMnet; PMID 17570479, 17601773, 20818427, 22369944]
NLK (Serine/threonine-protein kinase NLK) acts on CEBPB [ACSN, HPRD, PhosphoSite, phosphoELM; PMID 11274345, 14960582, 18855897, 20194509]
NR3C1 (Glucocorticoid receptor) activates CEBPB [HPRD, Lit-BM-17, SIGNOR; PMID 9817600, 25202013, 11279134, 9428795]
RPS6KA1 (Ribosomal protein S6 kinase alpha-1) acts on CEBPB [HPRD, HPRD-phos, PhosphoNetworks, PhosphoPoint, PhosphoSite, RLIMS-P, Reactome, dbPTM, iPTMnet, phosphoELM; PMID 10635333, 16246908, 11684016, 19413330]
MAP3K11 (Mitogen-activated protein kinase kinase kinase 11) activates CEBPB [NCI-PID, Wang; PMID 10995751, 12048245, 15878863]
CCNA2+CDK2 complex activates CEBPB [SIGNOR; PMID 17601773, 22369944]
MYC (Myc proto-oncogene protein) activates CEBPB [BioGRID, CancerCellMap, HPRD, NetPath, SPIKE, Wang; PMID 12873812, 17093053]
SMAD3 (SMAD family member 3) inhibits CEBPB [HINT, HPRD, SIGNOR, SPIKE, Wang; PMID 12202226, 12524424]
ABL1 (Tyrosine-protein kinase ABL1) activates CEBPB [PhosphoSite, SIGNOR, iPTMnet; PMID 19563810]
ABL2 (Tyrosine-protein kinase ABL2) activates CEBPB [PhosphoSite, SIGNOR, iPTMnet; PMID 19563810]
CAMK2A (Calcium/calmodulin-dependent protein kinase type II subunit alpha) activates CEBPB [HPRD, HPRD-phos, PhosphoPoint, PhosphoSite, SIGNOR, iPTMnet, phosphoELM; PMID 1314426]
CAMK2B (Calcium/calmodulin-dependent protein kinase type II subunit beta) acts on CEBPB [PhosphoPoint, PhosphoSite; PMID 1314426]
CAMK2D (Calcium/calmodulin-dependent protein kinase type II subunit delta) acts on CEBPB [PhosphoPoint, PhosphoSite; PMID 1314426]
CAMK2G (Calcium/calmodulin-dependent protein kinase type II subunit gamma) acts on CEBPB [PhosphoPoint, PhosphoSite; PMID 1314426]
CDK1 (Cyclin-dependent kinase 1) acts on CEBPB [NetworKIN, iPTMnet; PMID 17570479]
COP1 (E3 ubiquitin-protein ligase COP1) inhibits CEBPB [SIGNOR; PMID 32795415]
CUL3+RBX1+SKP1 complex inhibits CEBPB [SIGNOR; PMID 25303533]
EGFR (Epidermal growth factor receptor) acts on CEBPB [HPRD, PhosphoPoint; PMID 12095417]
GATA3 (Trans-acting T-cell-specific transcription factor GATA-3) inhibits CEBPB [SIGNOR; PMID 15632071]
KLHL9 (Kelch-like protein 9) inhibits CEBPB [SIGNOR; PMID 25303533]
MAPK10 (Mitogen-activated protein kinase 10) acts on CEBPB [HPRD, NetworKIN, PhosphoSite, phosphoELM; PMID 17570479]
MAPK8 (Mitogen-activated protein kinase 8) acts on CEBPB [HPRD, NetworKIN, PhosphoSite, phosphoELM; PMID 17570479]
MYB (Transcriptional activator Myb) activates CEBPB [HPRD, Wang; PMID 11792321]
PRKACA (cAMP-dependent protein kinase catalytic subunit alpha) acts on CEBPB [HPRD, PhosphoSite, iPTMnet, phosphoELM; PMID 9374525]
RPS6KA3 (Ribosomal protein S6 kinase alpha-3) acts on CEBPB [NetworKIN, Reactome, iPTMnet; PMID 17570479]
RPS6KA5 (Ribosomal protein S6 kinase alpha-5) acts on CEBPB [HPRD, PhosphoPoint; PMID 10635333]
SMAD3+SMAD4 complex inhibits CEBPB [SIGNOR; PMID 12524424]
STK40 (Serine/threonine-protein kinase 40) inhibits CEBPB [SIGNOR; PMID 32795415]
TRIM28 (Transcription intermediary factor 1-beta) acts on CEBPB [HPRD, PhosphoPoint; PMID 9742105]
Signalling regulators without a cited paper, each activates (majority of sources) or inhibits CEBPB: EPHB2 [KEGG]
Signalling regulators without a cited paper, each activates CEBPB: LGALS9, MAPK11 [Wang]; MAPK14 [KEGG, Wang]; TRAF6 [KEGG]
Signalling regulators without a cited paper, each acts on CEBPB: MAPK15, MAPK4, MAPK6, MAPK7, MAPK9, PRKX, PRKY [HPRD, PhosphoSite, phosphoELM]; RPS6KA2 [Reactome, iPTMnet]
STAT3 (Signal transducer and activator of transcription 3) induces transcription of CEBPB [ExTRI, GEREDB, NTNU.Curated, RegNetwork, TFactS, TRED, DoRothEA confidence D; PMID 11114305, 16014896, 16293640, 20581311]
CEBPA (CCAAT/enhancer-binding protein alpha) induces transcription of CEBPB [ExTRI, GEREDB, NTNU.Curated, PAZAR, DoRothEA confidence D; PMID 10542314, 20659895, 24216764]
CREB1 (Cyclic AMP-responsive element-binding protein 1) induces transcription of CEBPB [ExTRI, NTNU.Curated, RegNetwork, SIGNOR, TRED, DoRothEA confidence D; PMID 14593102, 19805133, 9199295]
EGR2 (E3 SUMO-protein ligase EGR2) induces transcription of CEBPB [ExTRI, NTNU.Curated, SIGNOR; PMID 16054051, 18396140, 23155406]
CEBPB (CCAAT/enhancer-binding protein beta) induces transcription of CEBPB [ENCODE-proximal, ExTRI, NTNU.Curated; PMID 10542314, 21982742]
ESR1 (Estrogen receptor) induces transcription of CEBPB [DoRothEA-A, HTRIdb, PAZAR, TRRUST, DoRothEA confidence A; PMID 18414489, 19652226]
MYB (Transcriptional activator Myb) induces transcription of CEBPB [ExTRI, NTNU.Curated; PMID 10542314, 15195136]
SOX9 (Transcription factor SOX-9) represses transcription of CEBPB [ExTRI, NTNU.Curated, SIGNOR; PMID 19254573, 21862616]
ATF1 (Cyclic AMP-dependent transcription factor ATF-1) induces transcription of CEBPB [ExTRI, NTNU.Curated; PMID 14593102]
ATF2 (Cyclic AMP-dependent transcription factor ATF-2) induces transcription of CEBPB [ExTRI, NTNU.Curated; PMID 12215258]
ATF4 (Cyclic AMP-dependent transcription factor ATF-4) induces transcription of CEBPB [DoRothEA-A, ExTRI, HTRI, HTRIdb, ReMap, TRRUST, DoRothEA confidence A; PMID 16026328]
ATF5 (Cyclic AMP-dependent transcription factor ATF-5) induces transcription of CEBPB [ExTRI, NTNU.Curated; PMID 24216764]
DDIT3 (DNA damage-inducible transcript 3 protein) represses transcription of CEBPB [SIGNOR; PMID 7588595]
DDIT3 (DDIT3 upstream open reading frame protein) represses transcription of CEBPB [SIGNOR; PMID 7588595]
FOS (Protein c-Fos) induces transcription of CEBPB [ExTRI, HOCOMOCO, NTNU.Curated, PAZAR, DoRothEA confidence C; PMID 8264594]
FOXO1 (Forkhead box protein O1) induces transcription of CEBPB [NTNU.Curated, Pavlidis2021; PMID 19026986]
GATA2 (Endothelial transcription factor GATA-2) induces transcription of CEBPB [ExTRI, NTNU.Curated; PMID 23065276]
GATA4 (Transcription factor GATA-4) represses transcription of CEBPB [ExTRI, NTNU.Curated; PMID 18387357]
JUN (Transcription factor Jun) induces transcription of CEBPB [ExTRI, NTNU.Curated; PMID 12215258]
KLF4 (Krueppel-like factor 4) induces transcription of CEBPB [ExTRI, NTNU.Curated; PMID 18396140]
KLF9 (Krueppel-like factor 9) induces transcription of CEBPB [ExTRI, NTNU.Curated; PMID 24220850]
NR3C1 (Glucocorticoid receptor) induces transcription of CEBPB [SIGNOR; PMID 27777311]
PAWR (PRKC apoptosis WT1 regulator protein) represses transcription of CEBPB [GOA; PMID 25472717]
SMAD3+SMAD4 complex represses transcription of CEBPB [SIGNOR; PMID 17139329]
SREBF1 (Sterol regulatory element-binding protein 1) induces transcription of CEBPB [ExTRI, NTNU.Curated; PMID 12048207]
Transcription factors without a cited paper, each regulates transcription of CEBPB: EGR1 [PAZAR, ReMap, RegNetwork, TRED, DoRothEA confidence A]
hsa-miR-155-5p targets the mRNA of CEBPB [miRTarBase, miRecords; PMID 18367535, 19193853, 19596814, 19887047, 20427544, 21813606, 23612310, 23749759, 37505742]
hsa-miR-191 targets the mRNA of CEBPB [miRTarBase; PMID 25094047, 25784653]
hsa-let-7c-5p targets the mRNA of CEBPB [miRTarBase; PMID 23667114]
hsa-miR-155* targets the mRNA of CEBPB [miRTarBase; PMID 32481686]
hsa-miR-374a-5p targets the mRNA of CEBPB [miRTarBase; PMID 23468252]
Phosphorylation at Ser76 by CDK2 [PhosphoSite]; HIPK2 [PhosphoSite]
Phosphorylation at Tyr78 by ABL1 [PhosphoSite, SIGNOR; PMID 19563810]; ABL2 [PhosphoSite, SIGNOR; PMID 19563810]
Phosphorylation at Ser223 by GSK3B [PhosphoSite, REACH, RLIMS-P, Sparser; PMID 16055922]
Phosphorylation at Thr226 by GSK3B [KEA, SIGNOR; PMID 17570479, 22369944]
Phosphorylation at Ser231 by GSK3B [REACH, RLIMS-P, SIGNOR, Sparser; PMID 16055922, 17601773, 19940121, 22369944, 23046544, 24529445, 33329753]
Phosphorylation at Thr235 by MAPK1 [HPRD, KEA, NCI-PID, PhosphoSite, REACH, SIGNOR, Sparser, phosphoELM; PMID 19413330, 8384717, 12213825, 16009338, 17570479, 10995751, 12048245, 15878863, 19723873, 21980398]; MAPK3 [BEL-Large-Corpus, HPRD, KEA, NCI-PID, PhosphoNetworks, PhosphoSite, SIGNOR, phosphoELM; PMID 12213825, 16009338, 8384717, 10995751, 12048245, 15212693, 15878863, 19327116]; GSK3B [KEA, REACH, RLIMS-P, SIGNOR, Sparser; PMID 17570479, 16055922, 19940121, 22355693, 33329753]; CDK2 [KEA, REACH, RLIMS-P, SIGNOR, Sparser; PMID 17570479, 17601773, 20818427, 22369944]; RPS6KA1 [dbPTM; PMID 11684016, 19413330]; CCNA2 [RLIMS-P, SIGNOR; PMID 17601773, 22369944]; MAPK8 [HPRD, KEA, PhosphoSite, phosphoELM; PMID 17570479]; HIPK2 [PhosphoSite]; MAPK6 [HPRD, PhosphoSite, phosphoELM]; MAPK4 [HPRD, PhosphoSite, phosphoELM]; MAPK7 [HPRD, PhosphoSite, phosphoELM]; MAPK15 [HPRD, PhosphoSite, phosphoELM]; MAPK9 [HPRD, PhosphoSite, phosphoELM]; MAPK10 [HPRD, PhosphoSite, phosphoELM]; NLK [HPRD, PhosphoSite, phosphoELM]
Phosphorylation at Thr266 by RPS6KA1 [HPRD, KEA, PhosphoSite, RLIMS-P, phosphoELM; PMID 10635333, 16246908]
Phosphorylation at Ser288 by PRKACA [HPRD, PhosphoSite, phosphoELM]; PRKX [HPRD, PhosphoSite, phosphoELM]; PRKY [HPRD, PhosphoSite, phosphoELM]
Phosphorylation at Ser325 by CAMK2A [HPRD, KEA, PhosphoSite, SIGNOR, phosphoELM; PMID 1314426]; CAMK2B [KEA; PMID 1314426]; CAMK2D [KEA; PMID 1314426]; CAMK2G [KEA; PMID 1314426]
Binding partners, no direction known: ABCC11 [KEGG]; ATF7IP [KEGG]; AZI2 [KEGG]; C7 [KEGG]; CCL7 [KEGG]; CEBPA [BioGRID, HINT, HPRD, Wang; PMID 15751966, 1840554, 20102225]; CEBPB [HINT, HPRD, InnateDB, NetPath; PMID 11257229, 11679735, 11792321, 12618752, 20102225, 30566668, 33877329, 36343842, 38382670, 12821655, 1741402, 11160296]; CEBPD [HINT, HPRD; PMID 1840554, 20102225]; CEBPG [BioGRID, HINT, HPRD; PMID 12177065, 20102225]; CREBBP [HPRD, Wang; PMID 12857754]; CXCL1 [KEGG]; CXCL10 [KEGG]; CXCL6 [KEGG]; DDIT3 [BioGRID, HINT, HPRD, InnateDB, MPPI; PMID 1547942, 12706815, 15775988, 20102225, 33961781, 8662954]; DDIT3 [BioGRID, HINT, HPRD, InnateDB, MPPI; PMID 1547942, 12706815, 15775988, 20102225, 33961781, 8662954]; EEF1A1 [Cui2007, Wang]; EGR1 [HPRD, Lit-BM-17; PMID 12947119, 22260630]; EP300 [HINT, HPRD, Wang; PMID 14630807, 9343424]; ESR1 [BioGRID, HINT, HPRD; PMID 7651415, 9817600]; HMGA1 [HINT, HPRD, InnateDB, SPIKE; PMID 12665574, 22745191]; HNRNPK [HPRD, SPIKE; PMID 9553145, 16713569]; HOMER3 [HPRD, InnateDB, NetPath, SPIKE, Wang; PMID 14645007]; MIF [KEGG]; MMP9 [KEGG]; MUC5AC [KEGG]; MUC5B [KEGG]; NAA25 [KEGG]; NFKB1 [BioGRID, HPRD, InnateDB, NetPath, SPIKE, Wang; PMID 1518839, 19903813, 11160296]; OSGEPL1 [KEGG]; PTGES2 [HPRD, Wang; PMID 15879117]
Binding partners, no direction known: RB1 [BioGRID, HINT, HPRD, InnateDB, Lit-BM-17; PMID 11596110, 18628207, 8552662]; RELA [BioGRID, HINT, HPRD; PMID 12707271, 9570146, 30884312]; RUNX1 [BioGRID, HPRD; PMID 8622667]; S100A14 [KEGG]; S100A7A [KEGG]; SMAD4 [HINT, HPRD, IntAct, SPIKE, Wang; PMID 12202226, 12524424, 16959612, 17145710]; SMARCA2 [BioGRID, HINT, Wang; PMID 17257825, 10619021, 15044620]; SP1 [BioGRID, HPRD; PMID 12847250]; SPI1 [HPRD, SPIKE; PMID 7594592, 19632992]; SRF [BioGRID, HINT, HPRD, Lit-BM-17; PMID 9032301, 10318842, 11500490]; STAT6 [HPRD, NetPath; PMID 9712049]; SUMO1 [InnateDB, IntAct; PMID 18820298]; TUBGCP2 [KEGG]

Intercellular roles and location: intracellular
SIGNOR pathways: Adipogenesis
NetPath pathways: Epidermal growth factor receptor (EGFR); Interleukin-4 (IL-4); Interleukin-6 (IL-6); Oncostatin-M (OSM); Receptor activator of nuclear factor kappa-B ligand (RANKL); T Cell Receptor (TCR)